Reaction: GTP (MNXM1103553) + alpha-D-mannose 1-phosphate (MNXM1106057) + H(+) (MNXM1) = GDP-alpha-D-mannose (MNXM1104188) + diphosphate (MNXM11)
Mass and charge balanced.
Compounds:
- GTP (MNXM1103553; chebi:37565), C10H12N5O14P3, charge -4, SMILES NC1=NC2=C(N=CN2[C@@H]2O[C@H](COP(=O)([O-])OP(=O)([O-])OP(=O)([O-])[O-])[C@@H](O)[C@H]2O)C(=O)N1
- alpha-D-mannose 1-phosphate (MNXM1106057; chebi:58409), C6H11O9P, charge -2, SMILES O=P([O-])([O-])O[C@H]1O[C@H](CO)[C@@H](O)[C@H](O)[C@@H]1O
- H(+) (MNXM1; mnx:PROTON), H, charge 1, SMILES [H+]
- GDP-alpha-D-mannose (MNXM1104188; chebi:57527), C16H23N5O16P2, charge -2, SMILES NC1=NC2=C(N=CN2[C@@H]2O[C@H](COP(=O)([O-])OP(=O)([O-])O[C@H]3O[C@H](CO)[C@@H](O)[C@H](O)[C@@H]3O)[C@@H](O)[C@H]2O)C(=O)N1
- diphosphate (MNXM11; chebi:33019), HO7P2, charge -3, SMILES [H]OP(=O)([O-])OP(=O)([O-])[O-]

The same reaction in each source database:
- BiGG: GDP-D-mannose + Diphosphate = GTP C10H12N5O14P3 + H+ + D-Mannose 1-phosphate
- KEGG: GTP + D-Mannose 1-phosphate <=> Diphosphate + GDP-mannose
- MetaCyc: H+ + alpha-D-mannose 1-phosphate + GTP => GDP-alpha-D-mannose + diphosphate
- Rhea: alpha-D-mannose 1-phosphate + GTP + H(+) = GDP-alpha-D-mannose + diphosphate
- SABIO-RK: GTP + alpha-D-Mannose 1-phosphate = Diphosphate + GDP-alpha-D-mannose
- SABIO-RK: GTP + D-Mannose 1-phosphate = Diphosphate + GDPmannose
- SABIO-RK: GTP + D-Mannose 1-phosphate = Diphosphate + GDP-D-mannose
- ModelSEED: GTP + D-Mannose1-phosphate = PPi + GDP-mannose

Names: Mannose 1 phosphate guanylyltransferase; GTP:alpha-D-mannose-1-phosphate guanylyltransferase; GDP-mannose pyrophosphorylase; GTP-mannose-1-phosphate guanylyltransferase; Mannose-1-phosphate guanyltransferase; Mannose-1-phosphate guanylyltransferase; PIM-GMP (phosphomannose isomerase-guanosine 5'-diphospho-D-mannose pyrophosphorylase); R00885; guanosine 5'-diphospho-D-mannose pyrophosphorylase; guanosine diphosphomannose pyrophosphorylase; guanosine triphosphate-mannose 1-phosphate guanylyltransferase; mannose 1-phosphate guanylyltransferase (guanosine triphosphate); mannose-1-phosphate guanylyltransferase; rxn68_p
EC numbers: 2.7.7.13 (mannose-1-phosphate guanylyltransferase)
Source identifiers: BiGG MAN1PT, KEGG R00885, MetaCyc 2.7.7.13-RXN, Rhea 15229, SABIO-RK 15252, SABIO-RK 587, SABIO-RK 8539, ModelSEED rxn00641, ModelSEED rxn33633
MetaNetX MNXR145509
